Candidate Mus musculus genes, from OCR of the figure and alias matching: Ifng, Tnf, Fasl

Caption: The calcium/calcineurin/NFAT signalling pathway in T cells. After TCR ligation and PLCγ1 activation, newly synthesized IP3 binds to tetrameric IP3 receptor complexes inducing the release of intracellular calcium stores from the sarco-endoplasmic reticulum. Store depletion leads directly to the opening of ICRAC or store-operated channels (SOC) in the plasma membrane through mechanisms that are unclear. This leads ultimately to activation of the serine phosphatase calcineurin, dephosphorylation of NFAT, and translocation of this transcription factor to the nucleus. For many genes, NFAT binds cooperatively to AP-1 complexes for optimal gene transcription. AP, activator protein; CsA, cyclosporin A; iCa2+, intracellular calcium; ICRAC, calcium-release-activated calcium current; IP, inositol phosphate; P, phosphate group; PLCγ, phospholipase Cγ; TCR, T-cell receptor.
Paper: Studies of T-cell activation in chronic inflammation. Andrew P Cope. Arthritis Res. 2002;4(Suppl 3):S197-S211. PMC3240133, Figure 6
Pathway figure: Calcium/calcineurin/NFAT signalling pathway in T cells
